Protein complexes predicted from mass spectrometry experiments, hu.MAP 3.0, confidence level 1 of 6 (1 is the highest)
Organism: Homo sapiens

Complex 03400.1: LLGL1, PTPN21, PARD3, PARD6G, PARD6B
Complex 03401.1: ADAMTS4, CASP3, CASP7, XIAP, MORN3
Complex 03402.1: SAA2, SAA4, UBE2U
Complex 03403.1: SERINC4, MAZ
Complex 03404.1: MSL1, KAT8, MSL2
Complex 03405.1: AUH, ECHDC2, ZHX3
Complex 03406.1: MATN3, EDIL3
Complex 03407.1: IRGC, TMT1B
Complex 03408.1: PIK3C2A, CLTCL1, DAB2, PICALM, DENND1A, ZNF106, WNK1, BMP2K, GTSE1
Complex 03409.1: RYR1, KAZALD1
Complex 03410.1: AHCYL1, FAM13C, AHCYL2, PITX2
Complex 03411.1: FSD2, EHHADH, KCTD11, KCTD6
Complex 03412.1: PFN3, TCHHL1
Complex 03413.1: ZBTB39, Q9NVL1
Complex 03414.1: C1orf174, EGLN3
Complex 03415.1: APOF, GALNT4
Complex 03416.1: TERF1, TERF2, ACD, TINF2, DCLRE1B, POT1, TERF2IP
Complex 03417.1: RAD51B, RAD51C, XRCC2, RAD51D
Complex 03418.1: TAGLN2, TAGLN3
Complex 03419.1: FAM168B, RBFOX2
Complex 03420.1: CAPN2, LSP1
Complex 03421.1: IFNL1, IFNL2
Complex 03422.1: MAK, DCXR, ASB6
Complex 03423.1: MYSM1, TCEAL9
Complex 03424.1: DDX28, FASTKD2, YARS2
Complex 03425.1: TRIM49, CKS1B
Complex 03426.1: HLCS, TBC1D20
Complex 03427.1: RASGEF1A, SLC23A2
Complex 03428.1: CPXCR1, FNIP1, VTA1, FNIP2
Complex 03429.1: PIAS1, SAE1, TRIM35
Complex 03430.1: TTC23, IQCE, TTC23L, RFFL
Complex 03431.1: AREG, LDLRAD1, ZNF526, DUOX1
Complex 03432.1: BRME1, TKTL2
Complex 03433.1: FAM184A, FAIM, DNAJC27
Complex 03434.1: RAP2A, TRMT6
Complex 03435.1: IFTAP, WDR19, IFT43, IFT140, IFT122, WDR35
Complex 03436.1: CTRL, ZMYM1
Complex 03437.1: GH2, METAP1
Complex 03438.1: UPK3BL2, BTN2A1, BTN2A2
Complex 03439.1: LUM, ZNF488
